# Ferric citrate
KEGG drug group DG01859

[Class]
Blood modifier agent
DG01694  Iron preparation

[Members]
D09993  Ferric citrate hydrate (JAN)  <JP>
D10705  Ferric citrate (USAN)  <US>
